vasopressin oxytocin
Organism: Homo sapiens
Source: HGNC, functional category of intercellular communication
Parent category: receptor

Members (4):
1. AVPR1A, AVPR1B, AVPR2, OXTR